Curated chemical-gene interactions, Comparative Toxicogenomics Database
Organism: Homo sapiens

The compound results in decreased activity of protein:
- MMP2 (PMID 10086886)

Interactions in context:
- the compound inhibits the reaction [APP protein modified form binds to APP protein modified form] (PMID 22129351)
- Gallic Acid inhibits the reaction [the compound inhibits the reaction [APP protein modified form binds to APP protein modified form]] (PMID 22129351)
- Calcium Chloride inhibits the reaction [the compound results in decreased activity of MMP2 protein] (PMID 10086886)
- ferric chloride inhibits the reaction [the compound results in decreased activity of MMP2 protein] (PMID 10086886)

Effects on cell and tissue processes:
- [triphenylphosphine binds to n-decyl alcohol binds to the compound] which results in increased aerobic respiration, in Mammary Glands, Human, Cell Line, Tumor (PMID 27554043)
- [triphenylphosphine binds to n-decyl alcohol binds to the compound] which results in decreased positive regulation of ATP biosynthetic process, in Mammary Glands, Human, Cell Line, Tumor (PMID 27554043)
- [triphenylphosphine binds to n-decyl alcohol binds to the compound] which results in increased positive regulation of cell death, in Mammary Glands, Human, Cell Line, Tumor (PMID 27554043)
- [triphenylphosphine binds to n-decyl alcohol binds to the compound] which results in decreased positive regulation of mitochondrial membrane potential, in Mammary Glands, Human, Cell Line, Tumor (PMID 27554043)
- [triphenylphosphine binds to n-decyl alcohol binds to the compound] which results in increased positive regulation of reactive oxygen species biosynthetic process, in Mammary Glands, Human, Cell Line, Tumor (PMID 27554043)

Compound: 2,3-dihydroxybenzoic acid (MeSH C009135)
